Phytic acid biosynthetic pathway (black) and myo-inositol derived pathways for ascorbic acid and raffinose-type oligosaccharides (grey)
Seed Biofortification and Phytic Acid Reduction: A Conflict of Interest for the Plant?. Francesca Sparvoli, et al. Plants (Basel). 2015 Dec;4(4):728-755. PMC4844270, Figure 1

Schematic representation of phytic acid biosynthetic pathway (black) and myo-inositol derived pathways for ascorbic acid and raffinose-type oligosaccharides (grey). The substrate supply, lipid independent (red) and lipid dependent (dark grey) sub-pathways for myo-inositol-1,2,3,4,5,6-hexakisphosphate (InsP6) synthesis are indicated. MIPS, myo-inositol-3-phosphate synthase; IMP, bifunctional enzyme: myo-inositol-phosphate monophosphatase and galactose-1-phosphate phosphatase; MIOX, myo-inositol monooxygenase; MIK, myo-inositol kinase; IPK2, inositol 1,4,5-tris-phosphate kinase; ITPK, inositol 1,3,4-triphosphate 5/6-kinase; IPK1, inositol 1,3,4,5,6 pentakisphosphate 2-kinase; PtdIS, phosphatidyl inositol phosphate synthase; PtdI4K, phosphatidyl inositol 4-kinase; PtdIP5K, phosphatidyl inositol 4-phospate 5-kinase; PtdIns,phosphatidyl inositol; PtdInsP1, phosphatidyl inositol monophosphate; PtdInsP2, phosphatidyl inositol biphosphate; PLC, phospholipase C; MRP, multidrug-resistance-associated protein ATP-binding cassette; HXK, hexokinase; VIH, diphosphoinositol pentakisphosphate kinase; KCS1, inositol hexakisphosphate kinase. Dotted grey line indicates a second route for InsP7synthesis, existing in eukaryotes but not found in plants.
